Organism: Homo sapiens
Source: PhosphoSitePlus regulatory sites

Modified sites with a known effect (1):
- S520 phosphorylation: CRADELAsQDGR___ | function: protein stabilization; molecular association, regulation; ubiquitination; phosphorylation | process: cell cycle regulation; carcinogenesis, inhibited; cell growth, inhibited; transcription, induced | protein binding: MDM2 (disrupted); p53 (induced) | note: induces dephosphorylation of p53 | PMID 21460856

Protein: PPP2R5C (protein phosphatase 2 regulatory subunit B'gamma)
Protein type: Motility/polarity/chemotaxis; PHOSPHATASE; Protein phosphatase, regulatory subunit
UniProt: Q13362
